Candidate Homo sapiens genes, from OCR of the figure and alias matching: SRC, CDC42, CASP9, BAD, MT-CO2

Caption: Cellular processes of VEGFA and PTGS2 in the VEGFA signaling pathway. VEGFA, Vascular endothelial growth factor A; PTGS2, Prostaglandin endoperoxide synthase 2; VEGFR2, Vascular endothelial growth factor receptor 2
Paper: Computation and molecular pharmacology to trace the anti-rheumatoid activity of Angelicae Pubescentis Radix. Junhao Zhang, et al. BMC Complement Med Ther. 2022;22:312. PMC9701395, F9
Pathway figure: Computation and molecular pharmacology to trace the anti-rheumatoid activity of Angelicae Pubescentis Radix
